An illustration of the IL-6-involved in cross-talk between intestinal bacteria and immune cells in both physiological and pathological conditions
Biological characteristics of IL-6 and related intestinal diseases. Yuexin Guo, et al. Int J Biol Sci. 2021;17(1):204-219. PMC7757046, Figure 2

An illustration of the IL-6-involved in cross-talk between intestinal bacteria and immune cells in both physiological and pathological conditions. IL-6 has close interactions with ENS within both enteric neurons and enteric nervous glia. The trans-presentation signaling pathway between DCs and naïve T cells is also showed here, suggesting a pivotal role of T cells in IL-6 mediated inflammatory process.

Text mining of the figure suggests these Homo sapiens genes: IL6, IRF6, GANAB
